A human signalling or metabolic network element (an asterisk marks a variant)

[Definition]
UL33 -> (GNAQ,GNA11)

[Steps]
(1) UL33 activates (GNAQ,GNA11).

[Perturbants]
* K22782 (UL33)  UL33; Cytomegalovirus G-protein coupled receptor UL33

[Genes]
* GNAQ; G protein subunit alpha q (GeneID 2776)
* GNA11; G protein subunit alpha 11 (GeneID 2767)

The network described above: HCMV UL33 to GNAQ-PLCB/G-calcineurin signaling pathway
KEGG network element N00407, Homo sapiens
Type: Pathogen

[Network maps]
* Chemokine signaling (nt06533)
* Human cytomegalovirus (HCMV) (nt06167)

[Pathways]
* Human cytomegalovirus infection (hsa05163)

[Diseases]
* Cytomegalovirus infection (H00368)

[References]
* van Cleef KW et al. Cytomegalovirus-encoded homologs of G protein-coupled receptors and chemokines. J Clin Virol 35:343-8 (2006) doi:10.1016/j.jcv.2005.10.013
* Casarosa P et al. Constitutive signaling of the human cytomegalovirus-encoded receptor UL33 differs from that of its rat cytomegalovirus homolog R33 by promiscuous activation of G proteins of the Gq, Gi, and Gs classes. J Biol Chem 278:50010-23 (2003) doi:10.1074/jbc.M306530200
* Michelson S. Consequences of human cytomegalovirus mimicry. Hum Immunol 65:465-75 (2004) doi:10.1016/j.humimm.2004.02.002
* Vink C et al. Molecular mimicry by cytomegaloviruses. Function of cytomegalovirus-encoded homologues of G protein-coupled receptors, MHC class I heavy chains and chemokines. Intervirology 42:342-9 (1999) doi:10.1159/000053970
* Couty JP and Gershengorn MC. G-protein-coupled receptors encoded by human herpesviruses. Trends Pharmacol Sci 26:405-11 (2005) doi:10.1016/j.tips.2005.06.004
